A drug

Properties:
Formula: C17H18N2
Exact mass: 250.1470
Mol weight: 250.34

Efficacy:
Antiobesity, Stimulant (central)

Name of this drug: Amfetaminil (INN)
KEGG drug D07446
Also called: AN 1 (TN)

Classification:
Prodrugs [br08324.html]

Comment:
Active form of prodrug: Amphetamine

Cross-references:
CAS: 17590-01-1
PubChem: 51091777
LigandBox: D07446
NIKKAJI: J9.101D
